Curated chemical-gene interactions, Comparative Toxicogenomics Database
Organism: Homo sapiens

The compound analog binds to protein:
- EIF4E (PMID 27592390)

Interactions in context:
- the compound analog inhibits the reaction [7-methylguanosine 5'-diphosphate analog binds to EIF4E protein] (PMID 27592390)
- the compound analog inhibits the reaction [RNA Caps binds to EIF4E protein] (PMID 27592390)
- the compound inhibits the reaction [Cesium-137 results in increased expression of and affects the localization of H2AX protein modified form] (PMID 32941855)
- the compound inhibits the reaction [tiazofurin results in decreased expression of KRAS] (PMID 9381980)
- the compound results in increased phosphorylation of and results in increased activity of MAPK1 protein (PMID 18456249)
- the compound results in increased phosphorylation of and results in increased activity of MAPK3 protein (PMID 18456249)
- the compound inhibits the reaction [tiazofurin results in decreased expression of MYC] (PMID 9381980)
- SLC29A3 protein affects the transport of the compound (PMID 19164483)
- the compound inhibits the reaction [Cesium-137 results in increased expression of and affects the localization of TP53BP1 protein] (PMID 32941855)

Effects on cell and tissue processes:
- the compound inhibits the reaction [tiazofurin results in increased apoptotic DNA fragmentation], in MCF-7 Cells (PMID 9381980)
- the compound inhibits the reaction [tiazofurin results in increased apoptotic DNA fragmentation], in K562 Cells (PMID 9381980)
- the compound inhibits the reaction [tiazofurin results in increased apoptotic DNA fragmentation], in Ovary, Cell Line, Tumor (PMID 9381980)
- the compound inhibits the reaction [Mycophenolic Acid results in increased apoptotic process], in Plasma Cells, Cell Line, Tumor (PMID 16505121)
- the compound results in increased apoptotic process, in Hep G2 Cells (PMID 16419169)
- the compound inhibits the reaction [berberrubine results in decreased cell population proliferation], in Colon, Cell Line, Tumor (PMID 37871880)
- the compound inhibits the reaction [Mycophenolic Acid results in decreased cell population proliferation], in Mesangial Cells (PMID 10052478)
- [Cadmium affects cellular metabolic process] which affects the abundance of the compound, in Granulosa Cells, Cell Line, Tumor (PMID 38290317)
- the compound inhibits the reaction [Cesium-137 results in increased cellular response to gamma radiation], in Bronchi, Epithelial Cells, Cell Line, Transformed (PMID 32941855)
- the compound inhibits the reaction [Mycophenolic Acid results in decreased leukocyte mediated cytotoxicity], in Killer Cells, Natural, Cells, Cultured (PMID 20736080)
- the compound inhibits the reaction [Cesium-137 results in increased positive regulation of response to DNA damage stimulus], in Bronchi, Epithelial Cells, Cell Line, Transformed, Chromosomes (PMID 32941855)
- the compound inhibits the reaction [[Cesium-137 results in increased positive regulation of response to DNA damage stimulus] which results in increased expression of and affects the localization of H2AX protein modified form], in Bronchi, Epithelial Cells, Cell Line, Transformed, Chromosomes (PMID 32941855)
- the compound inhibits the reaction [[Cesium-137 results in increased positive regulation of response to DNA damage stimulus] which results in increased expression of and affects the localization of TP53BP1 protein], in Bronchi, Epithelial Cells, Cell Line, Transformed, Chromosomes (PMID 32941855)
- [Ribavirin affects purine nucleoside metabolic process] which results in decreased abundance of the compound, in Lung, Cell Line, Tumor (PMID 36529159)
- [ochratoxin A affects regulation of cellular metabolic process] which results in decreased abundance of the compound, in Kidney Tubules, Proximal, Cell Line (PMID 30559759)

Compound: Guanosine (MeSH D006151)
